Proposed signaling pathways modulated by Alpha-TEA and TAM in TAMR cells
Targeting cholesterol-rich microdomains to circumvent tamoxifen-resistant breast cancer. Richa Tiwary, et al. Breast Cancer Res. 2011;13(6):R120-R120. PMC3326562, Figure 7

Proposed signaling pathways modulated by α-TEA and TAM in TAMR cells. Based on published data and data presented here, a schematic diagram of the actions of α-TEA, MβCD, and TAM on proapoptotic and prosurvival signaling mediators in TAMR cells is depicted. (a) Proapoptotic pathway affected by α-TEA and α-TEA + TAM: α-TEA triggers DR5 extrinsic death receptor-mediated caspase-8/tBid/Bax/mitochondria/caspase-9-dependent apoptosis and caspase-8-mediated endoplasmic reticulum stress-dependent upregulation of JNK/CHOP/DR5 positive-feedback loop. Combination of α-TEA + TAM enhances these apoptotic pathways via suppression of Akt-mediated c-FLIP. (b) Prosurvival pathways affected by α-TEA, MβCD, and TAM. Both α-TEA and MβCD disrupt cholesterol-rich lipid microdomains, leading to suppression of crosstalk between mER-α and RTKs, reduction of total and phosphoprotein levels of RTKs (HER-1 and HER-2), decreased levels of pAkt and pERK1/2, as well as decreased levels of estrogen receptor-α activity via downregulation of nuclear estrogen receptor-α (nER-α) phosphorylation mediated by Akt and ERK (Ser-118 and Ser-167). Both Akt and ERK mediated downstream prosurvival/antiapoptotic mediators, and nER-α promoted proliferation/survival and inhibited apoptosis. In contrast, TAM stimulates survival signaling in TAMR cells. (c) Prosurvival pathways affected by combination of α-TEA or MβCD + TAM: α-TEA or MβCD + TAM cooperatively act to suppress prosurvival signaling, indicating that either α-TEA or MβCD restores TAM sensitivity by converting the TAM prosurvival (agonistic) actions to antisurvival (antagonistic) actions. c-FLIP, cellular FLICE-inhibitory protein; CHOP, Ccaat-enhancer-binding protein (C/EBP) homologous protein; DR5 (L/S), death receptor 5 long/short; HER-1, epidermal growth factor receptor ErbB-1; HER-2, epidermal growth factor receptor-2 ErbB-2; JNK, c-Jun N-terminal kinase; MCF-7/HER-2, clone 18 MCF-7 cells overexpressing HER-2; MCF-7/TAMR, acquired tamoxifen-resistant MCF-7; mER, membrane estrogen receptor; MβCD, methyl-b-cyclodextrin; nER, nuclear estrogen receptor; pAkt, phosphorylated-Akt; pERK1/2, phosphorylated-extracellular signal-regulated kinases 1 and 2; RTKs, receptor tyrosine kinases; TAM, tamoxifen; TAMR, tamoxifen resistant; tBid, truncated Bid; α-TEA, RRR-α-tocopherol ether-linked acetic acid analogue.
